ModelSEED biochemistry: EC 1.14.3

1 reactions.

RXN-9241.c (rxn25468): O2 + 2 H+ + 2-methoxy-6-(all-trans-nonaprenyl)phenol => H2O + 2-methoxy-6-all trans-nonaprenyl-2-methoxy-1,4-benzoquinol. EC 1.14.3.-; MetaCyc RXN-9241; not balanced as written (CK|CI:-2)